BTB/POZ domain-containing protein KCTD11 (gene KCTD11, UniProt Q8K485, HMDBP13431); also called KCASH1 protein, Potassium channel tetramerization domain-containing protein 11, RING-type E3 ubiquitin transferase subunit KCTD11

Organism: Mus musculus
Specific function: Plays a role as a marker and a regulator of neuronal differentiation; Up-regulated by a variety of neurogenic signals, such as retinoic acid, epidermal growth factor/EGF and NGFB/nerve growth factor. Induces apoptosis, growth arrest and the expression of cyclin-dependent kinase inhibitor CDKN1B. Plays a role as a tumor repressor and inhibits cell growth and tumorigenicity of medulloblastoma (MDB). Acts as probable substrate-specific adapter for a BCR (BTB-CUL3-RBX1) E3 ubiquitin-protein ligase complex towards HDAC1. Functions as antagonist of the Hedgehog pathway on cell proliferation and differentiation by affecting the nuclear transfer of transcription factor GLI1, thus maintaining cerebellar granule cells in undifferentiated state, this effect probably occurs via HDAC1 down-regulation, keeping GLI1 acetylated and inactive. When knock-down, Hedgehog antagonism is impaired and proliferation of granule cells is sustained. Activates the caspase cascade.
Domains: K_tetra (PF02214)

Associated metabolites
Epidermal growth factor

Pathways
protein ubiquitination

Gene Ontology
Biological process: protein ubiquitination; regulation of growth; positive regulation of neuron differentiation; cell cycle; negative regulation of neuroblast proliferation; negative regulation of smoothened signaling pathway; protein homooligomerization; regulation of cell proliferation; cell differentiation; nervous system development
Cellular component: cytoplasm
Molecular function: transferase activity; identical protein binding

References
PMID 15489334, PMID 16141072, PMID 15249678, PMID 12186855, PMID 16148242